Organism: Caenorhabditis elegans

Receptors in cell-cell communication lists:
1. C27B7.7 (Ig-like and fibronectin type-III domain-containing protein C27B7.7): listed by Armingol 2022; Cell migration; secreted; Netrin (dorsal-ventral) to Ig domain - Receptor; putative based on literature
2. sax-3 (Protein sax-3): listed by Armingol 2022; Cell migration; secreted; Netrin (dorsal-ventral) to ROBO; putative based on data
3. unc-40 (Netrin receptor unc-40): listed by Armingol 2022; Cell migration; secreted; Netrin (dorsal-ventral) to Immunoglobulin; literature supported
4. unc-5 (Netrin receptor unc-5): listed by Armingol 2022; Cell migration; secreted; Netrin (dorsal-ventral) to Immunoglobulin; literature supported

Ligand: unc-6
Protein name: Netrin unc-6